MNXR183307: (2S)-2-hydroxycarboxylate:NAD+ oxidoreductase

Reaction: NADH + 2-Oxo acid = (S)-2-Hydroxyacid + NAD(+)
Not balanced or not checked.

The same reaction in each source database:
- ModelSEED rxn40066 ((2S)-2-hydroxycarboxylate:NAD+ oxidoreductase): NAD + (S)-2-Hydroxyacid = NADH + H+ + 2-Oxo acid
